A KEGG ortholog group

Pathways:
Cytoskeleton in muscle cells (map04820)
Hypertrophic cardiomyopathy (map05410)
Arrhythmogenic right ventricular cardiomyopathy (map05412)
Dilated cardiomyopathy (map05414)
Viral myocarditis (map05416)

Diseases:
Left ventricular noncompaction (H01216)
Myopathy with myalgia, increased serum creatine kinase, and with or without episodic rhabdomyolysis (H02791)

This ortholog is dystrobrevin alpha.
KEGG ortholog K26998
Symbol: DTNA

Genes in model organisms:
Homo sapiens (human): DTNA
Mus musculus (house mouse): Dtna
Rattus norvegicus (rat): Dtna
Danio rerio (zebrafish): dtna

References:
Sadoulet-Puccio HM et al. Cloning and characterization of the human homologue of a dystrophin related phosphoprotein found at the Torpedo electric organ post-synaptic membrane. Hum Mol Genet 5:489-96 (1996) PMID:8845841
